Operon: tktA
Organism: Escherichia coli K-12 MG1655
Source: RegulonDB 14.5
Location: 3079644-3081635, reverse strand
Promoter sequences: the transcription start is the capital letter

Genes in order:
1. tktA (b2935): transketolase 1

Transcription units:
- tktA, from promoter tktAp, start -72 from tktA, sequence cggcaaaaggatgttccatgtacatgacgcgcggcttgcggtaaattgttggcaaattttCcggcgtagcccaaaacgcgc. Weak evidence, PMID 30810277.
